Organism: Methylobacterium nodulans (strain LMG 21967 / CNCM I-2342 / ORS 2060)

Sub-pathway: NH(3) and pyruvate from D-alanine
Step 1 of 1: D-amino acid dehydrogenase, gene dadA (Mnod_1094), UniProt B8IJ86, EC 1.4.99.-
  a D-alpha-amino acid + A + H2O = a 2-oxocarboxylate + AH2 + NH4(+) [RHEA:18125]
  Cofactors: FAD
  Function: Oxidative deamination of D-amino acids.

Pathway: D-alanine degradation (amino-acid degradation) in Methylobacterium nodulans (strain LMG 21967 / CNCM I-2342 / ORS 2060).
